1-(4-(1,1-dimethylheptyl)-2,6-dimethoxyphenyl)-3-methylcyclohexanol
Mus musculus, Comparative Toxicogenomics Database, MeSH C531961

Interactions in context:
- 1-(4-(1,1-dimethylheptyl)-2,6-dimethoxyphenyl)-3-methylcyclohexanol inhibits the reaction [Lipopolysaccharides results in increased expression of ICAM1 protein] (PMID 22442067)

Effects on cell and tissue processes:
- 1-(4-(1,1-dimethylheptyl)-2,6-dimethoxyphenyl)-3-methylcyclohexanol inhibits the reaction [Lipopolysaccharides results in increased leukocyte cell-cell adhesion], in Cerebral Veins, Endothelial Cells (PMID 22442067)
- 1-(4-(1,1-dimethylheptyl)-2,6-dimethoxyphenyl)-3-methylcyclohexanol inhibits the reaction [Lipopolysaccharides results in increased leukocyte cell-cell adhesion], in Cerebral Cortex, Venules, Endothelial Cells (PMID 22442067)
- CNR2 protein affects the reaction [1-(4-(1,1-dimethylheptyl)-2,6-dimethoxyphenyl)-3-methylcyclohexanol inhibits the reaction [Lipopolysaccharides results in increased leukocyte cell-cell adhesion]], in Cerebral Veins, Endothelial Cells (PMID 22442067)
- SR 144528 inhibits the reaction [1-(4-(1,1-dimethylheptyl)-2,6-dimethoxyphenyl)-3-methylcyclohexanol inhibits the reaction [Lipopolysaccharides results in increased leukocyte cell-cell adhesion]], in Cerebral Veins, Endothelial Cells (PMID 22442067)
- 1-(4-(1,1-dimethylheptyl)-2,6-dimethoxyphenyl)-3-methylcyclohexanol inhibits the reaction [Lipopolysaccharides affects maintenance of blood-brain barrier], in Brain (PMID 22442067)
